Ortholog: two-component system, NarL family, sensor histidine kinase EvgS
KEGG ortholog K07679
Symbol: evgS, bvgS
EC: 2.7.13.3

## Pathways
- Two-component system (map02020)
- Pertussis (map05133)

## Functional classification
- KEGG Orthology (KO) > Brite Hierarchies > Protein families: metabolism > Protein kinases
- KEGG Orthology (KO) > Brite Hierarchies > Protein families: signaling and cellular processes > Two-component system
- Enzymes > 2. Transferases > 2.7  Transferring phosphorus-containing groups > 2.7.13  Protein-histidine kinases > 2.7.13.3  histidine kinase
- Protein kinases > Histidine kinases > NarL family
- Two-component system > NarL family > EvgS-EvgA (acid and drug tolerance)

## Genes in model organisms
- Escherichia coli K-12 MG1655: evgS
- Pseudomonas aeruginosa PAO1: PA2583, rocS1

## Cross-references
- COG: COG0642 COG0784 COG0834 COG2198
- GO: 0000155

## References
- Bock A and Gross R. The unorthodox histidine kinases BvgS and EvgS are responsive to the oxidation status of a quinone electron carrier. Eur J Biochem 269:3479-84 (2002) doi:10.1046/j.1432-1033.2002.03029.x
